Glycolysis in Clostridium botulinum (strain Kyoto / Type A2)

Class: Carbohydrate degradation

Sub-pathway: D-glyceraldehyde 3-phosphate and glycerone phosphate from D-glucose
Step 3 of 4: ATP-dependent 6-phosphofructokinase, gene pfkA (CLM_3835), UniProt C1FM55, EC 2.7.1.11
  beta-D-fructose 6-phosphate + ATP = beta-D-fructose 1,6-bisphosphate + ADP + H(+) [RHEA:16109]
  Cofactors: Mg(2+)
  Regulation: Allosterically activated by ADP and other diphosphonucleosides, and allosterically inhibited by phosphoenolpyruvate.
  Location: Cytoplasm
  Function: Catalyzes the phosphorylation of D-fructose 6-phosphate to fructose 1,6-bisphosphate by ATP, the first committing step of glycolysis.
  Evidence for the pathway: by sequence model

Sub-pathway: pyruvate from D-glyceraldehyde 3-phosphate
Step 2 of 5: Phosphoglycerate kinase, gene pgk (CLM_0277), UniProt C1FQW3, EC 2.7.2.3
  (2R)-3-phosphoglycerate + ATP = (2R)-3-phospho-glyceroyl phosphate + ADP [RHEA:14801]
  Location: Cytoplasm
  Evidence for the pathway: by sequence model
Step 4 of 5: Enolase, gene eno (CLM_0280), UniProt C1FQW6, EC 4.2.1.11
  (2R)-2-phosphoglycerate = phosphoenolpyruvate + H2O [RHEA:10164]
  Cofactors: Mg(2+)
  Location: Cytoplasm. Secreted. Cell surface
  Function: Catalyzes the reversible conversion of 2-phosphoglycerate (2-PG) into phosphoenolpyruvate (PEP). It is essential for the degradation of carbohydrates via glycolysis.
  Evidence for the pathway: by sequence model
